Schematic overview of the sex development gene regulation network
NR5A1 is a novel disease gene for 46,XX testicular and ovotesticular disorders of sex development. Dorien Baetens, et al. Genet Med. 2017 Apr;19(4):367-376. PMC5392598, F4

Schematic overview of the sex development gene regulation network. Blue: testis-promoting activity of NR5A1 (ref. ). Orange: counteractive connections to suppress the opposite pathway. Green: ovary-promoting activity of NR5A1 as hypothesized here and supported by other works., (a) General scheme: NR5A1 is known to initiate the male developmental pathway through upregulation of SOX9 (synergistically with SRY). SOX9 then maintains its own expression via Fgf9 signaling. In the female embryo, in the absence of SRY, NR5A1 induces WNT4 and RSPO1 expression as shown by Combes, leading to upregulation of FOXL2 and other ovary-specific genes. High FOXL2 expression results in stable repression of SOX9 and, possibly, NR5A1, and hence the male pathway. (b) Possible mechanism by which c.274C<T leads to ovotesticular disorders of sex development. We hypothesize that this novel mutation affects the activation of female-specific genes such as WNT4/β-catenin (as indicated by the dotted lines), leading to decreased FOXL2 expression. In this way, FOXL2 can no longer prosecute its pro-ovarian functions and, at the same time, male-promoting genes escape firm suppression, ultimately resulting in NR5A1-mediated and/or independent SOX9 upregulation and enhancement of testicular differentiation.

Automatic matches of the figure's words to Homo sapiens gene names (unchecked): SRY, SOX9, LHX9, FGF9, NR5A1, WNT4, CTNNB1, FOXL2, RSPO1
